TOE1 (Homo sapiens): relations recorded in Comparative Toxicogenomics Database
Pathway Commons computed the links between genes from records about chemicals. Many just mean that two genes share a chemical or a treatment in the cited papers.

TOE1 has its expression controlled by PPARA [PMID 19710929].
TOE1 is affected by 2,3,7,8-tetrachlorodibenzodioxine [PMID 29704546]; CGP 52608 [PMID 28238834]; CH-223191 [PMID 29704546]; Delta(9)-tetrahydrocannabinol [PMID 29691375]; FR900359 [PMID 37730182]; N(alpha)-methyl-L-tryptophan [PMID 31054353]; aflatoxin B1 [PMID 22100608]; all-trans-retinoic acid [PMID 16054129]; benzo[a]pyrene [PMID 22228805, 32234424]; caffeine [PMID 35688186]; copper(II) sulfate [PMID 19549813]; coumestrol [PMID 19167446]; iron dichloride [PMID 35984750]; ivermectin [PMID 32959892]; leflunomide [PMID 28988120]; methyl methanesulfonate [PMID 23649840, 26011545]; nickel atom [PMID 25583101]; pirinixic acid [PMID 19710929]; ribonucleotide; sunitinib [PMID 31533062]; urethane [PMID 28818685]; valproic acid [PMID 25979313].
TOE1 is in a complex with RORA.